3-hydroxydodecanoic acid
Rattus norvegicus, Comparative Toxicogenomics Database, MeSH C022145

Effects on cell and tissue processes:
- [Isoproterenol affects fatty acid metabolic process] which results in decreased abundance of 3-hydroxydodecanoic acid, in Heart (PMID 32924446)
